# 3-Hydroxy-L-kynurenine + Glyoxylate <=> 4-(2-Amino-3-hydroxyphenyl)-2,4-dioxobutanoate + Glycine
KEGG reaction R12694

## Equation
3-Hydroxy-L-kynurenine + Glyoxylate <=> 4-(2-Amino-3-hydroxyphenyl)-2,4-dioxobutanoate + Glycine

## Compounds
* Glycine (C00037, C2H5NO2)
* Glyoxylate (C00048, C2H2O3)
* 3-Hydroxy-L-kynurenine (C03227, C10H12N2O4)
* 4-(2-Amino-3-hydroxyphenyl)-2,4-dioxobutanoate (C05645, C10H9NO5)

## Substrate-product pairs
* 3-Hydroxy-L-kynurenine / 4-(2-Amino-3-hydroxyphenyl)-2,4-dioxobutanoate (RC00006)

## Enzymes
* kynurenine---glyoxylate transaminase (EC 2.6.1.63)

## Comment
* the first step of two-step reaction (see R12693, R12694+R03954)
